Delta(3,5)-Delta(2,4)-dienoyl-CoA isomerase, mitochondrial (gene ECH1, UniProt Q13011, HMDBP03124, locus 19q13.1)

Organism: Homo sapiens
Type: enzyme
EC: 5.3.3.21
Location: Mitochondrion; Peroxisome
General function: Lipid transport and metabolism
Specific function: Isomerization of 3-trans,5-cis-dienoyl-CoA to 2-trans,4- trans-dienoyl-CoA
Domains: ECH (PF00378)

Associated metabolites
3-trans,5-cis-Octadienoyl-CoA (PMID 1495956)

Gene Ontology
Function: catalytic activity
Process: metabolic process

References
PMID 14702039, PMID 15489334, PMID 19608861, PMID 17081983, PMID 7558027